Organism: Mus musculus
Source: PhosphoSitePlus regulatory sites

Modified sites with a known effect (1):
- S260 phosphorylation: GSRVRVDsTAKVAEI | domain Cpn60_TCP1 | function: molecular association, regulation | note: chaperonin protein folding | PMID 21440620

Protein: Cct2 (chaperonin containing TCP1 subunit 2)
Protein type: Chaperone
UniProt: P80314
